Herbicides
Sparus aurata, Comparative Toxicogenomics Database, MeSH D006540

Interactions in context:
- Herbicides inhibits the reaction [Triiodothyronine binds to TTR protein] (PMID 17553549)
